adenylyl-sulfate reductase
EC 1.8.99.2
Class: Oxidoreductases > Acting on a sulfur group of donors > With unknown physiological acceptors
Systematic name: AMP,sulfite:acceptor oxidoreductase (adenosine-5'-phosphosulfate-forming)
Also called: adenosine phosphosulfate reductase; adenosine 5'-phosphosulfate reductase; APS-reductase; APS reductase; AMP, sulfite:(acceptor) oxidoreductase (adenosine-5'-phosphosulfate-forming)

## Reaction
- AMP + sulfite + acceptor = adenylyl sulfate + reduced acceptor

## Reactions in KEGG
- 2 Ferricytochrome c + Selenite + AMP <=> 2 Ferrocytochrome c + Adenylyl selenate (R04927)
- Sulfite + Acceptor + AMP <=> Adenylyl sulfate + Reduced acceptor (R00860)
- AMP + Sulfite + FAD <=> Adenylyl sulfate + FADH2 (R08553)

## Substrates
- AMP; sulfite; acceptor

## Products
- adenylyl sulfate; reduced acceptor

## Pathways
- Sulfur metabolism (map00920)
- Metabolic pathways (map01100)
- Microbial metabolism in diverse environments (map01120)
- Sulfur cycle (map01320)

## Comment
- An iron flavoprotein (FAD). Methyl viologen can act as acceptor.

## Orthologs
- adenylylsulfate reductase, subunit A (aprA, K00394)
- adenylylsulfate reductase, subunit B (aprB, K00395)

## History
- EC 1.8.99.2 created 1972

## References
- Michaels GB et al. A flavin-sulfite adduct as an intermediate in the reaction catalyzed by adenylyl sulfate reductase from Desulfovibrio vulgaris. Biochem Biophys Res Commun 39:321-8 (1970) PMID:5421934
